Pathway: (S)-scoulerine biosynthesis
Organism: Papaver somniferum (Opium poppy)

Class: Alkaloid biosynthesis

Sub-pathway: (S)-scoulerine from (S)-reticuline
Step 1 of 1: Reticuline oxidase, gene BBE1, UniProt P93479, EC 1.21.3.3
  (S)-reticuline + O2 = (S)-scoulerine + H2O2 + H(+) [RHEA:19885]
  Cofactors: FAD, a metal cation
  Location: Cytoplasmic vesicle
  Function: Oxygen-dependent FAD-dependent oxidoreductase essential to the formation of benzophenanthridine alkaloids in the response of plants to pathogenic attack (PubMed:8972604). Catalyzes the stereospecific conversion of the N-methyl moiety of (S)-reticuline into the berberine bridge carbon of (S)-scoulerine. Involved in the biosynthesis of sanguinarine (PubMed:8972604).
